S-methyl-L-methionine cycle

Organism: Arabidopsis thaliana
Source: AraCyc 15.0

Reactions in order:
1. S-adenosyl-L-methionine + L-methionine => S-adenosyl-L-homocysteine + S-methyl-L-methionine (EC 2.1.1.12; METHIONINE-S-METHYLTRANSFERASE-RXN)
   enzyme: methionine S-methyltransferase, encoded by AT5G49810.1; evidence: experimental, PMID 12692340. Note: The enzyme has not been purified. No information about the enzyme properties is available.
   follows step 2
2. S-methyl-L-methionine + L-homocysteine => H+ + 2 L-methionine (EC 2.1.1.10; MMUM-RXN)
   enzyme: homocysteine S-methyltransferase, encoded by AT3G22740.1; evidence: computational
   enzyme: S-methylmethionine:homocysteine S-methyltransferase, encoded by AT3G63250.1; Km S-methyl-L-methionine 50 µM; evidence: experimental, PMID 10747987
   enzyme: homocysteine S-methyltransferase, encoded by AT3G63250.1, AT3G25900.1; evidence: computational, experimental, PMID 10747987
   enzyme: S-methylmethionine:homocysteine S-methyltransferase, encoded by AT3G25900.1; inhibited by L-methionine; Km S-methyl-L-methionine 29 µM; evidence: experimental, PMID 10747987. Note: The enzyme is strongly inhibited by L-methionine.

Genes (4): MMT, HMT3, HMT2, HMT-1

Identifier: PWY-5441
Synonyms: SMM cycle
Pathway class: L-methionine Salvage
Evidence: experimental
References: PMID 12692340, 10747987

Summary:
S-methylmethionine (SMM) is synthesized from methionine by methionine S-methyltransferase (MMT), a unique enzyme to plants. SMM has been hypothesized to be an essential methyl donor or transport form of sulfur. These remain to be tested. The SMM cycle has been hypothesized to rectify overshoots in the conversion of free methionine required for protein biosynthesis to adenosylmethionine in the SAM cycle (S-adenosyl-L-methionine cycle II) by providing a way to convert the methionine moiety locked up in adenosylmethionine back to free methionine. Alternatively, the SMM cycle has been hypothesized to regulate the cellular adenosylmethionine level hence the methylation ratio. Characterization of an Arabidopsis MMT knock-out mutant, which has a significant higher level of adenosylmethionine content and unaltered free methionine pool, indicates the SMM cycle contributes to regulation of cellular methylation ratio rather than preventing depletion of free methionine. 

SMM cycle operates through out the plant, and consumes one-half of the adenosylmethionine produced in the Arabidopsis leaves.
